# C4a-C6a:*-O6a:C5a+O4a-C5a+O6a
KEGG reaction class RC00104 (atom-type changes at the reaction centre, the different atoms and the matched atoms)

Substrate-product pairs
- Pyruvate / Methylglyoxal
- 2-Oxo acid / 2-Oxoaldehyde

Reactions
- Methylglyoxal + NAD+ + H2O <=> Pyruvate + NADH + H+ (R00203)
- Methylglyoxal + NADP+ + H2O <=> Pyruvate + NADPH + H+ (R00205)
- 2-Oxoaldehyde + NAD+ + H2O <=> 2-Oxo acid + NADH + H+ (R01337)
- 2-Oxoaldehyde + NADP+ + H2O <=> 2-Oxo acid + NADPH + H+ (R01338)
- Methylglyoxal + H2O + Oxygen <=> Pyruvate + Hydrogen peroxide (R11352)

Pathways
- Pyruvate metabolism (rn00620)
- Metabolic pathways (rn01100)

Orthologs
- lactaldehyde dehydrogenase / glycolaldehyde dehydrogenase [EC:1.2.1.22 1.2.1.21] (K07248)
